Pathway figure: TGFB/SMAD Signaling Pathway Prevents Follicular Atresia by Upregulating MORC2
Paper: The TGF-β/SMAD Signaling Pathway Prevents Follicular Atresia by Upregulating MORC2. Jiying Liu, et al. Int J Mol Sci. 2022 Sep;23(18):10657. PMC9505042, F7
Automatic matches of the figure's words to Homo sapiens gene names (unchecked): SMAD2, SMAD3, TGFBR1, TGFBR2, SMAD4, MORC2, BCL2, BAX

Caption: Schematic showing how the TGF-β/SMAD signaling pathway regulates porcine granulosa cell apoptosis by targeting MORC2. O:Oocyte; GC: granulosa cell. Red arrows indicate provementand the blue arrows indicate inhibition.
